Causal activity model. Organism: Mus musculus.

1. activity of Fhad1 [mutant phenotype: PMID 38563001]
   occurs in: epididymis [PMID 38563001]
   is causally upstream of or within sperm motility [mutant phenotype: PMID 38563001]

2. activity of Fhad1 [mutant phenotype: PMID 38563001]
   is causally upstream of or within apoptotic process [mutant phenotype: PMID 38563001]

3. activity of Fhad1 [mutant phenotype: PMID 38563001]
   is causally upstream of or within spermatogenesis [mutant phenotype: PMID 38563001]

Gene products: Fhad1

Model: Fhad1 mouse PMID:38563001